Reaction: L-Alanine + 2-Oxoglutarate <-> Pyruvate + D-Glutamate (SABIO-RK)

Bacillus sp.: D-amino-acid transaminase (EC 2.6.1.21), dat (P19938). Source: Kinetic and Stereochemical Comparison of Wild-type and Active-Site K145Q Mutant Enzyme of Bacterial D-Amino Acid Transaminase (PMID 8463224).
  L-Alanine + 2-Oxoglutarate => D-Glutamate + Pyruvate; rate law Ping Pong; pH 7.2, 25 °C; concentration(2-Oxoglutarate) 0.005 M, concentration(unknown compound) 0.002 to 0.1 mg/ml, concentration(L-Alanine) 0.00875 to 0.175 M, kcat/Km(L-Alanine) 1.18 M^-1 s^-1, Km(L-Alanine) 0.035 M
  2-Oxoglutarate + L-Alanine => Pyruvate + D-Glutamate